Members of one enzyme class:

- protein arginine kinase. L-arginyl-[protein] + ATP = N(omega)-phospho-L-arginyl-[protein] + ADP + H(+)

These make up enzyme class EC 2.7.14.-: Transferases > Transferring phosphorus-containing groups > Protein-arginine kinases.
